Pathway figure: Unfolded protein response (UPR) pathway
Paper: Nitroxidative Stress, Cell—Signaling Pathways, and Manganese Porphyrins: Therapeutic Potential in Neuropathic Pain. Álvaro José Chávez Silva, et al. Int J Mol Sci. 2025 Mar;26(5). PMC11900433, F11
Automatic matches of the figure's words to Homo sapiens gene names (unchecked): XBP1, TRAF2, ATF4, ATF6

Caption: Unfolded protein response (UPR) pathway. Under non-stressed conditions, GRP78 attaches to unfolded protein response (UPS) sensors, IRE-1α, ATF-6, and PERK. In the presence of unfolded/misfolded proteins, GRP78 is detached from the UPR sensors; once activated, GRP78 induces complex pro-survival autophagy pathways, the antioxidant ERAD pathway, and ER regeneration, or pro-apoptotic and ferroptosis mechanisms. Also, ROS produced serves as a signal for activation or modification of the cellular stress response, once ROS-oxidated cysteine residues in the UPR sensors can mediate UPR signals. IRE-1α: Inositol-Requiring Kinase 1; ATF-6: Activating Transcription Factor 6; PERK: RNA-activated protein kinase (PKR)-like Endoplasmic Reticulum Kinase; eiF2a: Eukaryotic Initiation Factor 2 Alpha; XBP1: X-box Binding Protein 1; CHOP: C/EBP Homologous Protein; ASK1: Apoptosis Signal-regulating Kinase 1; TRAF2: Tumor Necrosis Factor Receptor-Associated Factor 2
